Structural Analysis of SARS-CoV-2 ORF8 Protein: Pathogenic and Therapeutic Implications
Structural Analysis of SARS-CoV-2 ORF8 Protein: Pathogenic and Therapeutic Implications. Antonio Valcarcel, et al. Front Genet. 2021;12:693227. PMC8450498, F1

SARS-CoV-2 ORF8 protein interaction map. ORF8 modulates vesicular traffic through the unfolded protein response (UPR) and, therefore, ER stress by stimulating the ATF6 and IRE1 pathways through the upregulation of the GRP78 and GRP94 chaperones. Likewise, this process is linked to other intracellular interactions in the nucleus, Golgi apparatus, cytoskeleton, mitochondria, cytoplasm, and membrane. Rapamycin (Sirolimus) could indirectly decrease the effects of ORF8 by blocking FKBP7 and FKBP10 but not PERK pathway. Created with BioRender.com.

Automatic matches of the figure's words to Homo sapiens gene names (unchecked): SDF2, DNMT1, IL17RA, ATF6, EDEM3, UGGT2, SIL1, FKBP7, FKBP10, CHPF2, TM2D3, ADAM9, ERP44, NEU1, HS6ST2, GGH, CHPF, PUSL1, PLD3, PVR, PLAT, PCSK6, NPC2, PLOD2, COL6A1, ITGB1, HYOU1, POGLUT2, ADAMTS1, FBXL12, LOX, PMPCB, NPTX1, PLEKHF2, INHBE
